Organism: Escherichia coli K-12 MG1655
EC: 2.7.-.-
General function: transferase activity
Specific function: Catalyzes the addition of a phosphoethanolamine moiety to the osmoregulated periplasmic glucan (OPG) backbone.

## Gene Ontology
Function: integral component of membrane; plasma membrane; sulfuric ester hydrolase activity; transferase activity

Protein: Phosphoethanolamine transferase OpgE (opgE, b0815, UniProt P75785)